MNXR191765: RXN-9410.c

Reaction: Reduced 2,6-Dichlorophenolindophenol + (1S,4R)-1-hydroxylimonen-2-one = 2,6-dichloroindophenol + (1S,2S,4R)-limonene-1,2-diol
Mass and charge balanced.
Compounds:
- Reduced 2,6-Dichlorophenolindophenol (MNXM3706; chebi:179421), C12H9Cl2NO2, charge 0, SMILES OC1=CC=C(NC2=CC(Cl)=C(O)C(Cl)=C2)C=C1
- (1S,4R)-1-hydroxylimonen-2-one (MNXM733087; chebi:38249), C10H16O2, charge 0, SMILES C=C(C)[C@@H]1CC[C@](C)(O)C(=O)C1
- 2,6-dichloroindophenol (MNXM4271; chebi:945), C12H7Cl2NO2, charge 0, SMILES O=C1C(Cl)=CC(=NC2=CC=C(O)C=C2)C=C1Cl
- (1S,2S,4R)-limonene-1,2-diol (MNXM732006; chebi:18515), C10H18O2, charge 0, SMILES C=C(C)[C@@H]1CC[C@](C)(O)[C@@H](O)C1

The same reaction in each source database:
- ModelSEED rxn25552 (RXN-9410.c): 2,6-dichloroindophenol + Limonene-1,2-diol = H+ + (1S,4R)-1-Hydroxy-2-oxolimonene + Reduced 2,6-Dichlorophenolindophenol
